Type: protein
Organism: Homo sapiens

Targets:
[this protein] stabilizes MCM7 by binding. PMID 17310990
[this protein] is a component of EIF3_complex (complex). PMID 16920360
[this protein] up-regulates the quantity of BCL2L1 by translation regulation (indirect). PMID 20453879
[this protein] up-regulates the quantity of PLAU by translation regulation (indirect). PMID 20453879
[this protein] down-regulates the quantity of MAD2L1 by translation regulation (indirect). PMID 20453879

Regulator: EIF3E
Identifier: P60228
Protein name: Eukaryotic translation initiation factor 3 subunit E